Organisms with evidence: Drosophila melanogaster, Homo sapiens, Escherichia coli str. K-12 substr. MG1655, Bacillus subtilis subsp. subtilis str. 168, Solanum lycopersicum, Arabidopsis thaliana, Plasmodium falciparum 3D7
Source: MetaCyc
The source copy stores no step order; order and directions below are inferred from shared metabolites.

Reactions in order:
1. GTP + H2O => H+ + formate + 7,8-dihydroneopterin 3'-triphosphate (EC 3.5.4.16)
   enzyme: GTP cyclohydrolase [Drosophila melanogaster], encoded by pu (CG9441); inhibited by Ca2+, Mn2+, Mg2+
   enzyme: GTP cyclohydrolase, gene not recorded (protein GTP cyclohydrolase I subunit)
   enzyme: GTP cyclohydrolase [Homo sapiens], encoded by GCH1 (P30793)
   enzyme: GTP cyclohydrolase, gene not recorded (protein GTP cyclohydrolase I subunit); inhibited by GTP (allosteric)
   enzyme: GTP cyclohydrolase I [Escherichia coli], encoded by folE (b2153); cofactors: Zn2+; activated by K+; inhibited by a tetrahydrobiopterin (allosteric), guanosine tetraphosphate (competitive), ADP (competitive), dTTP (competitive), UTP (competitive), phosphate (uncompetitive), dGTP (competitive), GDP (competitive), ATP (competitive); located in cytosol
   enzyme: GTP cyclohydrolase [Bacillus subtilis], encoded by folEA (BSU22780); located in cytosol
   enzyme: GTP cyclohydrolase I [Solanum lycopersicum], encoded by AY069920
   enzyme: GTP cyclohydrolase I [Arabidopsis thaliana], encoded by AF489530
2. 7,8-dihydroneopterin 3'-triphosphate => (6R)-6-pyruvoyl-5,6,7,8-tetrahydropterin + triphosphate (EC 4.2.3.12)
   enzyme: 6-pyruvoyl-tetrahydropterin synthase [Drosophila melanogaster], encoded by pr (CG16784)
   enzyme: 6-pyruvoyltetrahydropterin synthase [Plasmodium falciparum 3D7], encoded by PTPS (C6KTB6)
   enzyme: 6-pyruvoyl tetrahydrobiopterin synthase [Homo sapiens], encoded by PTS (Q03393); activated by Mg2+ (allosteric), Zn2+ (allosteric)
3. (6R)-6-pyruvoyl-5,6,7,8-tetrahydropterin => 7,8-dihydropterin
   no enzyme is linked to this step in the database
4. 7,8-dihydropterin + H2O + H+ => 7,8-dihydrolumazine + ammonium (EC 3.5.4.3)
   enzyme: 7,8-dihydropterin deaminase [Drosophila melanogaster], encoded by DhpD (CG18143); inhibited by adenosine, cyanide, p-chloromercuribenzoate, adenine
5. (6R)-6-pyruvoyl-5,6,7,8-tetrahydropterin + 2 glutathione => 2-amino-6-acetyl-3,7,8,9-tetrahydro-3H-pyrimido[4,5-b][1,4]diazepin-4-one + glutathione disulfide + H2O (EC 1.5.4.1)
   enzyme: 2-amino-4-oxo-6-acetyl-7,8-dihydro-3H,9H-pyrimido[4,5-b]-[1,4]diazepine synthase [Drosophila melanogaster], encoded by se (CG6781)
   follows step 2
6. 7,8-dihydrolumazine + 2-amino-6-acetyl-3,7,8,9-tetrahydro-3H-pyrimido[4,5-b][1,4]diazepin-4-one => aurodrosopterin + H2O (spontaneous)
   follows step 4
7. 7,8-dihydropterin + 2-amino-6-acetyl-3,7,8,9-tetrahydro-3H-pyrimido[4,5-b][1,4]diazepin-4-one => drosopterin + H2O (spontaneous)
   follows step 3, 5

Genes (11): pu, GCH1, folE, folEA, AY069920, AF489530, pr, PTPS, PTS, DhpD, se

Pathway name: drosopterin and aurodrosopterin biosynthesis

Identifier: PWY-7442
Pathway class: Other Biosynthesis
Expected taxonomic range: Drosophila
Key reactions: 2-amino-4-oxo-6-acetyl-7,8-dihydro-3H,9H-pyrimido[4,5-b]-[1,4]diazepine synthase
